MNXR191572: citrate hydroxymutase

Reaction: citrate (MNXM1107752) = D-threo-isocitrate (MNXM162)
Mass and charge balanced.
EC numbers: 4.2.1.3 (aconitate hydratase)

The same reaction in each source database:
- MetaCyc RXN-14047: citrate <=> D-threo-isocitrate
- Rhea 10336: citrate = D-threo-isocitrate
- ModelSEED rxn15171 (citrate hydroxymutase; R01324; aconitate hydratase, putative / citrate hydro-lyase/aconitase, putative): Citrate = D-threo-Isocitric acid
- ModelSEED rxn31222 (aconitate hydratase, cytoplasmic, putative / citrate hydro-lyase/aconitase, putative; R_R01324_m; aconitate hydratase, putative / citrate hydro-lyase/aconitase, putative; citrate hydroxymutase): Citrate = D-threo-Isocitric acid
